ZNF182 (Homo sapiens): relations recorded in Comparative Toxicogenomics Database
Gene-to-gene relations here were derived automatically, often by joining two papers through a shared chemical. They need not mean that one gene acts on the other.

ZNF182 is affected by 17beta-estradiol [PMID 31614463]; CGP 52608 [PMID 28238834]; Delta(9)-tetrahydrocannabinol [PMID 16597638]; Resveratrol [PMID 23557933]; aflatoxin B1 [PMID 27153756]; benzo[a]pyrene [PMID 27901495]; ethyl methanesulfonate [PMID 23649840]; formaldehyde [PMID 20655997]; lead(0) [PMID 19921347]; leflunomide [PMID 28988120]; methyl methanesulfonate [PMID 23649840]; sodium arsenite [PMID 34032870]; sunitinib [PMID 31533062]; valproic acid [PMID 23179753, 25979313, 27188386].
ZNF182 is in a complex with RORA.